Pathway figure: Regulation of mitochondrial biogenesis by mitochondrial reactive oxygen species (ROS) in Saccharomyces cerevisiae
Paper: Mitochondrial Biogenesis and Mitochondrial Reactive Oxygen Species (ROS): A Complex Relationship Regulated by the cAMP/PKA Signaling Pathway. Cyrielle Bouchez, et al. Cells. 2019 Apr;8(4):287. PMC6523352, F5

Caption: Regulation of mitochondrial biogenesis by mitochondrial reactive oxygen species (ROS) in Saccharomyces cerevisiae. All dehydrogenases are able to generate ROS. Mitochondrial ROS production induces an enhancement of HAP4 degradation and consequently a decrease in mitochondrial biogenesis.
